Candidate Homo sapiens genes, from OCR of the figure and alias matching: SYNE2, VTA1, SARNP, BUB3, H4C11, SEC23IP, LAP3, RBP1, GPC4, NSG2, APEX1, DDX39B, SART3, CAD, RNMT, ILF2, RUVBL1, UBA2, COPS3, DKC1, SPIN1, LAMTOR2, SNRPD3, LAMTOR1, MCM6, CTSB, RUVBL2, SMARCA5, VDAC3, DDX42, SLC25A5, PSMD13, DNMT1, TEX10, PSMB6, PPP6R3, HDGF, RPL21, SMNDC1, DEK, SNW1, CHERP, LDHB, PSMB4, TSN, EFNB1, SSRP1, LPCAT1, LMNB2, PSMA4, SUB1, GTF2F1, HSD17B10, HNRNPLL, HADHB, CXADR, RPL15, RPL30, PGK1, RAN, HADHA, RPS2, ECHS1, RANBP2, PSAT1, ACAA2, PGD, IDH2, IDH3G, PRDX1, ESD, RPS4X, IPO5, CHD3, RPS16, ABCD3, EIF3I, SCP2, RCC2, HSD17B4, HMGB2, RNH1, EIF3M
Candidate Mus musculus genes, from OCR of the figure and alias matching: Syne2, Vta1, Sarnp, Bub3, H1f10, H4c11, Sec23ip, Lap3, Rbp1, Gpc4, Nsg2, Fam98b, Apex1, Ddx39b, Sart3, Cad, Zfp512, Rnmt, Ilf2, Ruvbl1, Uba2, Cops3, Dkc1, Spin1, Lamtor2, Snrpd3, Lamtor1, Mcm6, Ctsb, Ruvbl2, Smarca5, Vdac3, Ddx42, Slc25a5, Hbb-y, Psmd13, Dnmt1, Tex10, Psmb6, Ppp6r3, Hdgf, Rpl21, Smndc1, Dek, Snw1, Cherp, Ldhb, Psmb4, Tsn, Efnb1, Ssrp1, Lpcat1, Lmnb2, Psma4, Sub1, Gtf2f1, Hsd17b10, Hnrnpll, Hadhb, Cxadr, Rpl15, Rpl30, Pgk1, Ran, Hadha, Rps2, Echs1, Ranbp2, Psat1, Acaa2, Pgd, Idh2, Idh3g, Prdx1, Esd, Rps4x, Ipo5, Chd3, Rps16, Abcd3, Eif3i, Scp2, Rcc2, Hsd17b4, Hmgb2, Rnh1, Eif3m

Caption: Pathway enrichment for the 98 proteins significantly more abundant in DKO cerebral cortices with a FDR = 0.03. Top: STRING functional protein association network. The FDR = 0.03 was used to reduce the number of proteins for better visualization. Bottom: terms highly enriched in KEGG‐pathways and GO cellular components. The same terms appeared at the top of the lists using a FDR of 0.03 (98 proteins) and 0.05 (191 proteins). The thickness of connecting lines indicates the strength of data support for an association
Paper: Reduction in Synaptic Vesicle Protein Abundance but Increased Amounts of Nsg2 and Lpcat1 in Cerebral Cortices Without the Endosomal SNARE Proteins Vti1a and Vti1b. Julia Gottschalk, et al. Proteomics. 2026 Mar 20;26(5). PMC13106906, F3
Pathway figure: Pathway enrichment for the 98 proteins significantly more abundant in DKO cerebral cortices with a FDR = 0
